TIMM8A (Homo sapiens): relations recorded in Comparative Toxicogenomics Database
Pathway Commons computed the links between genes from records about chemicals. Many just mean that two genes share a chemical or a treatment in the cited papers.

TIMM8A has its expression controlled by FGF2 [PMID 37664457].
TIMM8A is affected by 17beta-estradiol [PMID 31614463]; 2,3,7,8-tetrachlorodibenzodioxine [PMID 21632981]; 2-palmitoylglycerol [PMID 37199045]; FR900359 [PMID 37730182]; Lactic Acid [PMID 30851411]; Resveratrol [PMID 23557933]; Selenium [PMID 19244175]; Vitamin E [PMID 19244175]; all-trans-retinoic acid [PMID 21934132, 23724009, 33167477]; benzo[a]pyrene [PMID 27901495]; benzo[a]pyrene diol epoxide I [PMID 20382639]; bisphenol A [PMID 18007998, 25181051, 33243503, 37567409]; butanal [PMID 26079696]; cadmium atom [PMID 35301059]; caffeine [PMID 35688186]; copper(II) sulfate [PMID 19549813]; cyclosporin A [PMID 20106945, 21632981, 25562108]; formaldehyde [PMID 23649840]; ivermectin [PMID 32959892]; leflunomide [PMID 28988120, 29427785]; methyl methanesulfonate [PMID 23649840, 26011545]; paracetamol [PMID 25704631]; quercetin [PMID 21632981]; quinolin-8-ol [PMID 21632981]; silicon dioxide [PMID 25895662].
TIMM8A is affected by sodium arsenite [PMID 28595984, 34032870]; thapsigargin [PMID 22378314]; trichostatin A [PMID 24935251]; tunicamycin [PMID 22378314]; urethane [PMID 28818685]; valproic acid [PMID 23179753, 29154799].